Molybdopterin biosynthesis in Paenarthrobacter nicotinovorans (Arthrobacter nicotinovorans)

Class: Cofactor biosynthesis

Member: GTP 3',8-cyclase, gene moaA, UniProt Q44118, EC 4.1.99.22
  GTP + AH2 + S-adenosyl-L-methionine = (8S)-3',8-cyclo-7,8-dihydroguanosine 5'-triphosphate + 5'-deoxyadenosine + L-methionine + A + H(+) [RHEA:49576]
  Cofactors: [4Fe-4S] cluster
  Function: Catalyzes, together with MoaC, the conversion of 5'-GTP to cyclic pyranopterin monophosphate (cPMP or molybdopterin precursor Z).
  Function: Catalyzes the cyclization of GTP to (8S)-3',8-cyclo-7,8-dihydroguanosine 5'-triphosphate.
  Evidence for the pathway: by sequence model
Member: Cyclic pyranopterin monophosphate synthase, gene moaC, UniProt O31227, EC 4.6.1.17
  (8S)-3',8-cyclo-7,8-dihydroguanosine 5'-triphosphate = cyclic pyranopterin phosphate + diphosphate [RHEA:49580]
  Function: Catalyzes the conversion of (8S)-3',8-cyclo-7,8-dihydroguanosine 5'-triphosphate to cyclic pyranopterin monophosphate (cPMP).
  Evidence for the pathway: by sequence model
